KCNG2: pathway-derived functional interactions
Reactome functional interaction network. Organism: Homo sapiens.

- KCNG2 is acted on by [activation] PRKACA, PRKACB, PRKACG.
- KCNG2 is functionally linked, without direction, to [same complex] KCNAB1, KCNAB2, KCNAB3.